Pathway figure: Intriguing Role of Proline in Redox Potential Conferring High Temperature Stress Tolerance
Paper: Intriguing Role of Proline in Redox Potential Conferring High Temperature Stress Tolerance. P. B. Kavi Kishor, et al. Front Plant Sci. 2022;13:867531. PMC9252438, F1

Caption: Proline is synthesized from glutamate in cytosol by P5CS1/P5CS2 enzymes and these reactions take place in cytosol (indicated in yellow shade). Oxidation of proline takes place by ProDH and P5CDH enzymes in mitochondria (indicated in green shade). While proline synthesis consumes NAD(P)H and ATP in cytosol, its degradation releases FADH2 and NADH in mitochondria. It is not clearly known what transports arginine and ornithine from cytoplasm into mitochondria. But, it is predicted that arginine and ornithine, the two polyamines are transported into mitochondria from cytosol and back by basic amino acid carriers (BAC2). While arginine gets converted to ornithine, ornithine is catalyzed by ornithine δ-amino transferase (OAT) to pyrroline-5-carboxylate (P5C), an overriding intermediate in proline cycle. Note that the release of NAD(P)H is connected to pentose phosphate pathway (PPP pathway) in mitochondria. Conversion of P5C to proline and proline to P5C changes the NADP+/NADPH ratio in the cells. This leads to the modulation of phosphoribosyl pyrophosphate (PRPP) synthesis besides nucleotide biosynthesis via the PPP pathway.
